Akt: A Potential Drug Target for Metabolic Syndrome
Akt: A Potential Drug Target for Metabolic Syndrome. Runyu Miao, et al. Front Physiol. 2022;13:822333. PMC8940245, F3

Mechanism of Akt at the cellular level. In MetS, Akt is the key regulatory site in various pathways. The upstream region is regulated mainly by insulin. Insulin binds to the InsR, activates IRS, phosphorylates it, and activates the PI3K/Akt pathway. This pathway is key to IR (A). Downstream activity mainly mediates RAC1 and promotes the transfer of GLUT4, promoting the secretion of insulin by pancreatic β cells, improving the absorption and synthesis of glycogen by target cells, and reducing lipolysis. Akt can mediate the phosphorylation of FoxO1, induce the expression of key enzymes (PEPCK and G6Pase), and inhibit glucose production in liver cells (B). In terms of lipid production, Akt signaling can enhance lipid synthesis by activating the SREBP1c transcription factor, and its downstream activity activates PDE3B and inhibits AC, which then inhibits the production of cAMP. This is effective in inducing inhibition of lipolysis and reducing the content of FFAs in the blood. In adipocytes, the overexpression of human MEDA-7 protein affects the downstream activity of the PI3K/Akt pathway. Excessive FFAs in plasma weakens the PI3K/Akt pathway conduction (C). In the state of PI3K/Akt pathway dysfunction and IR, eNOS phosphorylation decreases and the production of ROSs and ET-1 increases, which together lead to endothelial dysfunction. PI3K/Akt signaling pathway molecules activate RTKs and TOR, thereby inhibiting autophagy in response to insulin-like and other growth factor signaling pathways. Akt signaling can mediate and promote an increase in ROS levels (D).

Text mining of the figure suggests these Homo sapiens genes: BOC, PDK1, TG, IRS1, FOXO1, RAC1
Text mining of the figure suggests these Mus musculus genes: Boc, Pdk1, Tg, Irs1, ac, Foxo1, Mtor, Rac1
